Pathway figure: Interactions of Rex with host pathways, uncovered and covered
Paper: HTLV-1 Rex: the courier of viral messages making use of the host vehicle. Kazumi Nakano, et al. Front Microbiol. 2012;3:330. PMC3434621, F5
Text mining of the figure suggests these Homo sapiens genes: SP100, LZTS2, CTNNB1, UBA2, PIAS2

Caption: Interactions of Rex with host pathways, uncovered and covered. Besides the known interactions between Rex and CRM-1, importinβ, and B-23, a number of potential interactions between Rex and cellular proteins, based on the high-throughput yeast two-hybrid system, were reported by . Rex is suspected of interacting with a series of proteins that play crucial roles in mRNA surveillance, nucleocytoplasmic shuttling, tumor growth regulation, and SUMOylation. Air1 (ZCCHC7) is a component of the TRAMP complex, which is involved in nuclear mRNA surveillance. NUP62 is one of three nucleoporins (NUP54, 58, and 62) composing the nuclear pore complex and is essential for nuclear transport. LZTS2 is a tumor suppressor and its expression is transcriptionally regulated by NF-κB. LZTS2 expression levels affect cell proliferation and tumor growth through the Wnt/β-catenin pathway in various cancer cell lines. An E2 SUMO ligase, UBC9, and an E3 SUMO ligase, PIAS2, are also expected to interact with Rex. Rex is also expected to interact with SP100, a major component of the nuclear body, which has a transactivating function and is induced in stimulated and malignant cells. Since Rex impacts the host cell through an unknown mechanism, such as increasing il-2rα mRNA level and fyn-b mRNA expression level by enhancing unusual exon 7 usage, unknown interactions between Rex and cellular proteins may be related to Rex functions. Solid lines indicate reported interactions. Dashed lines indicate potential interactions. N, nucleus; C, cytoplasm; NB, nuclear body.
